Enzyme: Mapk10
Species: Mus musculus
Database: iPTMnet
Note: the organism is that of the substrates

Substrates (phosphorylation sites) (1):
- Bcl2l11 (BCL2 like 11): S55 (SIGNOR); S73 (SIGNOR); PMID 12818176
